MNXR183012: reaction in the MetaNetX namespace

Reaction: UDP (MNXM1102128) + (Gal)2(GlcA)1(GlcNAc)1(Xyl)1(Ser)1 (MNXM174013) = UDP-N-acetyl-alpha-D-glucosamine (MNXM1104529) + (Gal)2(GlcA)1(Xyl)1(Ser)1 (MNXM174014)
Not balanced or not checked.
Compounds:
- UDP (MNXM1102128; chebi:58223), C9H11N2O12P2, charge -3, SMILES O=C1C=CN([C@@H]2O[C@H](COP(=O)([O-])OP(=O)([O-])[O-])[C@@H](O)[C@H]2O)C(=O)N1
- (Gal)2(GlcA)1(GlcNAc)1(Xyl)1(Ser)1 (MNXM174013; seedM:cpd21613)
- UDP-N-acetyl-alpha-D-glucosamine (MNXM1104529; chebi:57705), C17H25N3O17P2, charge -2, SMILES CC(=O)N[C@H]1[C@@H](OP(=O)([O-])OP(=O)([O-])OC[C@H]2O[C@@H](N3C=CC(=O)NC3=O)[C@H](O)[C@@H]2O)O[C@H](CO)[C@@H](O)[C@@H]1O
- (Gal)2(GlcA)1(Xyl)1(Ser)1 (MNXM174014; seedM:cpd21608)

The same reaction in each source database:
- ModelSEED rxn39539: UDP-N-acetylglucosamine + (Gal)2(GlcA)1(Xyl)1(Ser)1 = UDP + (Gal)2(GlcA)1(GlcNAc)1(Xyl)1(Ser)1
